Pathway: glycolate biosynthesis
Organism: Synechococcus elongatus (strain ATCC 33912 / PCC 7942 / FACHB-805) (Anacystis nidulans R2)

Class: Organic acid metabolism

Sub-pathway: glycolate from 2-phosphoglycolate
Step 1 of 1: Phosphoglycolate phosphatase, gene cbbZ (Synpcc7942_2613), UniProt Q55039, EC 3.1.3.18
  2-phosphoglycolate + H2O = glycolate + phosphate [RHEA:14369]
  Cofactors: Mg(2+)
  Function: Specifically catalyzes the dephosphorylation of 2-phosphoglycolate.
